Candidate Homo sapiens genes, from OCR of the figure and alias matching: PGM2, NOM1, HES1, FBP1, PCK1, ACO2, ADH4, ACO1, IDH2, ARG1, THRA, CP, TF

Caption: Model of metabolic processes upregulated in aerial and in root cells. Gene and metabolic pathway information from Yeast Pathways (http://pathway.yeastgenome.org/), from SGD (http://www.yeastgenome.org/) and the literature was used to identify upregulated metabolic pathways and groups of transporters in both cell subpopulations and construct model schemes representing metabolic differences between aerial and root cells. Differentially expressed genes that were found to be significantly differentially expressed even after application of the Bonferroni correction for multiple testing are shown in bold
Paper: Metabolic differentiation of surface and invasive cells of yeast colony biofilms revealed by gene expression profiling. Jana Maršíková, et al. BMC Genomics. 2017;18:814. PMC5654107, F5
Pathway figure: Model of metabolic processes upregulated in aerial and in root cells
